Left side:
- D-erythro-neopterin: CHEBI:49771; formula C9H11N5O4, charge 0; SMILES Nc1nc2ncc([C@H](O)[C@H](O)CO)nc2c(=O)[nH]1
- hnu [photon]: CHEBI:30212
- O2 [dioxygen]: CHEBI:15379; formula O2, charge 0; SMILES O=O
Right side:
- 2-amino-4-oxopteridine-6-carbaldehyde [6-formylpterin]: CHEBI:70981; formula C7H5N5O2, charge 0; SMILES Nc1nc2ncc(C=O)nc2c(=O)[nH]1
- glycolaldehyde: CHEBI:17071; formula C2H4O2, charge 0; SMILES O=CCO
- H2O2 [hydrogen peroxide]: CHEBI:16240; formula H2O2, charge 0; SMILES OO
Reaction SMILES (left to right): NC1=NC2=C(/N=C([C@H](O)[C@H](O)CO)\C=N/2)C(=O)N1.O=O>>[H]C(=O)C1=CN=C2/N=C(/N)NC(=O)C2=N1.[H]C(=O)CO.[H]OO[H]
Status: approved, chemically balanced.

Literature: PMID:19161402

These participants make up RHEA:83039: D-erythro-neopterin + hnu + O2 = 2-amino-4-oxopteridine-6-carbaldehyde + glycolaldehyde + H2O2
Comment: This reaction can occur spontaneously in the presence of UV light.
